beta-L-Arabinose (cpd01629) in ModelSEED biochemistry

formula C5H10O5, charge 0, mass 150.0; SMILES OC[C@@H]1O[C@H](O)[C@H](O)[C@H]1O; InChIKey HMFHBZSHGGEWLO-KLVWXMOXSA-N

Synonyms: WURCS=2.0/1,1,0/[a211h-1b_1-4]/1/; beta-L-Arabinofuranose; beta-L-arabinofuranose

KEGG C02479, C20569; MetaCyc CPD-12046; ChEBI 28272

Formed in:
- L-Arabinose <=> beta-L-Arabinose (rxn11289)
- NAD + L-Lyxitol <=> NADH + H+ + beta-L-Arabinose (rxn15238, EC 1.1.1.21)
- NADP + L-Lyxitol <=> NADPH + H+ + beta-L-Arabinose (rxn15240, EC 1.1.1.21)
- H2O + beta-L-Arabinoside <=> Alcohol + beta-L-Arabinose (rxn15242, EC 3.2.1.88)
- H2O => beta-L-Arabinose (rxn15246, EC 3.2.1.55)
- H2O [inside] + ATP [inside] + beta-L-Arabinose [outside] => ADP [inside] + Phosphate [inside] + H+ [inside] + beta-L-Arabinose [inside] (rxn18392, EC 3.6.3.17)
- H2O + beta-L-Arabinofuranosyl-(1->2)-beta-L-arabinofuranose <=> 2 beta-L-Arabinose (rxn40171, EC 3.2.1.185)
Consumed in:
- ATP + beta-L-Arabinose <=> ADP + H+ + beta-L-Arabinose 1-phosphate (rxn15234, EC 2.7.1.46)
- NAD + beta-L-Arabinose <=> NADH + H+ + L-Arabinono-1,4-lactone (rxn15236, EC 1.1.1.46)
- beta-L-Arabinose <=> L-Ribulose (rxn15244, EC 5.3.1.4)
- NADP + beta-L-Arabinose <=> NADPH + H+ + L-Arabinono-1,4-lactone (rxn37371, EC 1.1.1.46)